RHEA:20465: hyaluronan synthase

Enzyme classification: EC 2.4.1.212, hyaluronan synthase
Equation: [hyaluronan](n) + UDP-N-acetyl-alpha-D-glucosamine = N-acetyl-beta-D-glucosaminyl-(1->4)-[hyaluronan](n) + UDP + H(+)
Left side:
- [hyaluronan](n): POLYMER:12583; formula H2O(C14H20NO11)n, charge (0)(-1)n; polymer of CHEBI:132153
- UDP-N-acetyl-alpha-D-glucosamine [UDP-N-acetyl-α-D-glucosamine(2−)]: CHEBI:57705; formula C17H25N3O17P2, charge -2; SMILES CC(=O)N[C@H]1[C@@H](OP(=O)([O-])OP(=O)([O-])OC[C@H]2O[C@@H](n3ccc(=O)[nH]c3=O)[C@H](O)[C@@H]2O)O[C@H](CO)[C@@H](O)[C@@H]1O
Right side:
- N-acetyl-beta-D-glucosaminyl-(1->4)-[hyaluronan](n): POLYMER:12585; formula C8H15NO6(C14H20NO11)n, charge (0)(-1)n; polymer of CHEBI:132154
- UDP [UDP(3−)]: CHEBI:58223; formula C9H11N2O12P2, charge -3; SMILES O=c1ccn([C@@H]2O[C@H](COP(=O)([O-])OP(=O)([O-])[O-])[C@@H](O)[C@H]2O)c(=O)[nH]1
- H(+) [hydron]: CHEBI:15378; formula H, charge 1; SMILES [H+]
Status: approved, chemically balanced.
Cross-references: MetaCyc RXN-11627

Enzymes curated in Swiss-Prot (22 proteins, 15 organisms):
- Homo sapiens (Human): HAS3, Hyaluronan synthase 3 (O00219; physiological direction left-to-right; experimental; PMID:23303191, PMID:25795779, PMID:26883802); HAS2, Hyaluronan synthase 2 (Q92819; physiological direction left-to-right; experimental; PMID:20507985, PMID:21228273, PMID:23303191, PMID:32993960, PMID:22887999, PMID:30394292); HAS1, Hyaluronan synthase 1 (Q92839; by similarity)
- Mus musculus (Mouse): Has3, Hyaluronan synthase 3 (O08650; physiological direction left-to-right; experimental; PMID:10455188, PMID:16014622); Has2, Hyaluronan synthase 2 (P70312; physiological direction left-to-right; experimental; PMID:10455188); Has1, Hyaluronan synthase 1 (Q61647; experimental; PMID:10455188)
- Xenopus laevis (African clawed frog): has3, Hyaluronan synthase 3 (O57426; physiological direction left-to-right; by similarity); has2, Hyaluronan synthase 2 (O57427; physiological direction left-to-right; by similarity); has1, Hyaluronan synthase 1 (P13563; experimental; PMID:9442026)
- Bos taurus (Bovine): HAS2, Hyaluronan synthase 2 (O97711; physiological direction left-to-right; by similarity)
- Gallus gallus (Chicken): HAS2, Hyaluronan synthase 2 (O57424; physiological direction left-to-right; by similarity); HAS3, Hyaluronan synthase 3 (O57425; physiological direction left-to-right; by similarity)
- Heterocephalus glaber (Naked mole rat): Has2, Hyaluronan synthase 2 (G5AY81; physiological direction left-to-right; by similarity)
- Pasteurella multocida: hyaD, Hyaluronan synthase (Q7BLV3)
- Rattus norvegicus (Rat): Has2, Hyaluronan synthase 2 (O35776; physiological direction left-to-right; by similarity)
- Streptococcus pyogenes: hasA, Hyaluronan synthase (P0C0H0)
- Streptococcus pyogenes serotype M1: hasA, Hyaluronan synthase (P0C0H1)
- Streptococcus pyogenes serotype M18 (strain MGAS8232): hasA, Hyaluronan synthase (Q8NKX1)
- Streptococcus pyogenes serotype M3 (strain ATCC BAA-595 / MGAS315): hasA, Hyaluronan synthase (P0DB60)
- Streptococcus pyogenes serotype M3 (strain SSI-1): hasA, Hyaluronan synthase (P0DB61)
- Streptococcus pyogenes serotype M6 (strain ATCC BAA-946 / MGAS10394): hasA, Hyaluronan synthase (Q5X9A9)
- Xenopus tropicalis (Western clawed frog) (Silurana tropicalis): has1, Hyaluronan synthase 1 (B1WB39; by similarity)

Literature: PMID:10473619, PMID:15248781, PMID:10455188, PMID:8366070, PMID:9442026, PMID:10988250
